Glycerol degradation via glycerol kinase pathway in Bacillus licheniformis (strain ATCC 14580 / DSM 13 / JCM 2505 / CCUG 7422 / NBRC 12200 / NCIMB 9375 / NCTC 10341 / NRRL NRS-1264 / Gibson 46)

Class: Polyol metabolism

Sub-pathway: sn-glycerol 3-phosphate from glycerol
Step 1 of 1: Glycerol kinase, gene glpK (BLi00995), UniProt Q65M11, EC 2.7.1.30
  glycerol + ATP = sn-glycerol 3-phosphate + ADP + H(+) [RHEA:21644]
  Regulation: Activated by phosphorylation and inhibited by fructose 1,6-bisphosphate (FBP).
  Function: Key enzyme in the regulation of glycerol uptake and metabolism. Catalyzes the phosphorylation of glycerol to yield sn-glycerol 3-phosphate.
  Evidence for the pathway: by sequence model
